Reaction: D-ribose (MNXM1108051) + a pyrimidine nucleobase (MNXM79941) = a pyrimidine ribonucleoside (MNXM742460) + H2O (WATER)
Mass and charge balanced.

The same reaction in each source database:
- Rhea: a pyrimidine ribonucleoside + H2O = a pyrimidine nucleobase + D-ribose

Names: ribosylpyrimidine nucleosidase
EC numbers: 3.2.2.8 (ribosylpyrimidine nucleosidase)
Source identifiers: Rhea 56816
MetaNetX MNXR170796
